Strychnine
Mus musculus, Comparative Toxicogenomics Database, MeSH D013331

Strychnine results in decreased activity of protein:
- Glra1 (PMID 20719748)

Interactions in context:
- Genistein promotes the reaction [Strychnine results in decreased activity of GLRA1 protein] (PMID 20719748)
- Quercetin promotes the reaction [Strychnine results in decreased activity of GLRA1 protein] (PMID 20719748)
- SOA gene polymorphism affects the susceptibility to Strychnine (PMID 9402622)
